Automatic matches of the figure's words to Homo sapiens gene names (unchecked): SNAR-E, TNF, PTEN, SOCS3, GRB2, EHD1, CRK, IRS1, FYN, EHBP1, PDK1, ASIP, GRB10, TBC1D1, PDE3B, TSC2, TSC1, BAD, RHEB, EIF4E, GAB1
Automatic matches of the figure's words to Mus musculus gene names (unchecked): Tnf, Pten, Socs3, Grb2, Ehd1, Crk, Fyn, Ehbp1, Pdk1, Grb10, ras, Tbc1d1, Pde3b, Tsc2, Tsc1, Bad, Rheb, gs, Gs, Eif4e, Gab1

Caption: Insulin is the major hormone controlling critical energy functions such as glucose and lipid metabolism. Insulin activates the insulin receptor tyrosine kinase (IR), which phosphorylates and recruits different substrate adaptors such as the IRS family of proteins. Tyrosine phosphorylated IRS then displays binding sites for numerous signaling partners. Among them, PI3K has a major role in insulin function, mainly via the activation of the Akt/PKB and the PKCZ cascades. Activated Akt induces glycogen synthesis, through inhibition of GSK-3; protein synthesis via mTOR and downstream elements; and cell survival, through inhibition of several pro-apoptotic agents (Bad, Forkhead family transcription factors, GSK-3). (Pathway diagram reproduced courtesy of Cell Signaling Inc. www.cellsignal.com)
Paper: Insulin Resistance and Other Metabolic Risk Factors. Asma Siddique, et al. Clin Liver Dis. ;15(2):10.1016/j.cld.2011.03.007. PMC3874238, F2
Pathway figure: Insulin is the major hormone controlling critical energy functions such as glucose and lipid metabolism
